Curated chemical-gene interactions, Comparative Toxicogenomics Database
Organism: organism not stated

The compound results in decreased susceptibility to protein modified form:
- AGT (PMID 15226216)

The compound binds to protein:
- ALB (PMID 5561865)

The compound results in decreased activity of protein:
- BLVRA (PMID 15741166)

Interactions in context:
- ABCC2 protein affects the transport of the compound (PMID 15965653)
- the compound inhibits the reaction [AGT protein modified form results in increased chemical synthesis of Reactive Oxygen Species] (PMID 15226216)
- caffeine, sodium benzoate drug combination inhibits the reaction [the compound binds to ALB protein] (PMID 5561865)
- Sodium Benzoate affects the reaction [the compound binds to ALB protein] (PMID 5561865)
- Sulfisoxazole inhibits the reaction [the compound binds to ALB protein] (PMID 5561865)
- [BLVRA protein results in increased metabolism of Biliverdine] which results in increased abundance of the compound (PMID 18657588)
- CYP2A5 protein results in increased oxidation of the compound (PMID 22859313)
- [CYP2A5 protein results in increased oxidation of the compound] which results in increased chemical synthesis of Biliverdine (PMID 22859313)
- HMOX1 protein results in increased chemical synthesis of the compound (PMID 16462769, 16595661, 21448202)
- [HMOX1 protein results in increased degradation of Heme] which results in increased abundance of the compound (PMID 15226216)
- [[HMOX1 protein results in increased metabolism of Heme] which results in increased chemical synthesis of Biliverdine] which results in increased chemical synthesis of the compound (PMID 12051994)
- HMOX2 protein results in increased chemical synthesis of the compound (PMID 21448202)
- the compound inhibits the reaction [tin protoporphyrin IX promotes the reaction [[PDGFA protein binds to PDGFB protein] which results in increased phosphorylation of MAPK1 protein]] (PMID 12690112)
- the compound inhibits the reaction [tin protoporphyrin IX promotes the reaction [[PDGFA protein binds to PDGFB protein] which results in increased phosphorylation of MAPK3 protein]] (PMID 12690112)
- the compound results in decreased susceptibility to [PDGFA protein binds to PDGFB protein] (PMID 12690112)
- PTGDS protein binds to the compound (PMID 22043816)
- UGT1A1 protein results in increased glucuronidation of the compound (PMID 24403077)
- UGT1A1 protein results in increased metabolism of the compound (PMID 23950218)

Compound: Bilirubin (MeSH D001663)
